ZDHHC7, zinc finger, DHHC-type containing 7 (Homo sapiens)

Lipid-related gene in the LIPID MAPS Proteome Database (LMP004118). Gene ID 55625. UniProt Q9NXF8.

Synonyms: DHHC7; SERZ-B; SERZ1; ZNF370
Alternate names: palmitoyltransferase ZDHHC7; DHHC-7; zinc finger protein 370; zinc finger, DHHC domain containing 7; zinc finger DHHC domain-containing protein 7; Sertoli cell gene with zinc finger domain-β
Map Location: 16q24.1
EC Number: 2.3.1.225
Catalytic Activity: Palmitoyl-CoA + [protein]-L-cysteine = [protein]-S-palmitoyl-L-cysteine + CoA.
Function: Palmitoyltransferase with broad specificity. Palmitoylates SNAP25 and DLG4/PSD95. May palmitoylate GABA receptors on their gamma subunit (GABRG1, GABRG2 and GABRG3) and thereby regulate their synaptic clustering and/or cell surface stability (By similarity). Palmitoylates sex steroid hormone receptors, including ESR1, PGR and AR, thereby regulating their targeting to the plasma membrane. This affects rapid intracellular signaling by sex hormones via ERK and AKT kinases and the generation of cAMP, but does not affect that mediated by their nuclear receptors.
Similarity: Belongs to the DHHC palmitoyltransferase family.
Similarity: Contains 1 DHHC-type zinc finger.
Subcellular Location: Membrane ; Multi-pass membrane protein . Golgi apparatus .
GO function: palmitoyltransferase activity (IDA); protein-cysteine S-palmitoyltransferase activity (IEA); zinc ion binding (IEA)
GO process: peptidyl-L-cysteine S-palmitoylation (IMP); protein palmitoylation (IDA)
GO component: Golgi apparatus (IDA); integral component of membrane (IEA)
Domains: Zinc finger, DHHC-type, palmitoyltransferase